A drug

## Properties
  Formula: C27H34O3
  Exact mass: 406.2508
  Mol weight: 406.56

## Efficacy
  Anabolic, Androgen receptor agonist

## Targets
  NR3C4 (AR)

## Class
  Hormonal agent
  DG01590  Androgen receptor agonist
  DG01605  Anabolic steroid

Name of this drug: Nandrolone phenpropionate (USP)
KEGG drug D00956
Also called: Nandrolone phenylpropionate (JAN); Durabolin (TN)

## Classification
  Anatomical Therapeutic Chemical (ATC) classification > A ALIMENTARY TRACT AND METABOLISM > A14 ANABOLIC AGENTS FOR SYSTEMIC USE > A14A ANABOLIC STEROIDS > A14AB Estren derivatives > A14AB01 Nandrolone
  Anatomical Therapeutic Chemical (ATC) classification > S SENSORY ORGANS > S01 OPHTHALMOLOGICALS > S01X OTHER OPHTHALMOLOGICALS > S01XA Other ophthalmologicals > S01XA11 Nandrolone
  Drug groups > Hormonal agent > DG01590  Androgen receptor agonist > DG01605  Anabolic steroid > DG00142  Nandrolone
  Target-based classification of drugs > Nuclear receptors > Estrogen like receptors > 3-Ketosteroid receptor > NR3C4 (AR)

## Comment
  Estren derivative
  Same as: C08155
  ATC code: A14AB01 S01XA11
  Chemical structure group: DG00142

## Cross-references
  CAS: 62-90-8
  PubChem: 7848019
  LigandBox: D00956
  NIKKAJI: J8.621E
